Relations of Homo sapiens FTH1P5 in Comparative Toxicogenomics Database, through Pathway Commons
Gene-to-gene relations here were derived automatically, often by joining two papers through a shared chemical. They need not mean that one gene acts on the other.

FTH1P5 has its expression controlled by NOG [PMID 27188386].
FTH1P5 is affected by bisphenol A [PMID 29275510]; copper(II) chloride [PMID 17211630]; dorsomorphin [PMID 27188386]; methylmercury chloride [PMID 28001369]; methylparaben [PMID 31745603]; phenylmercury acetate [PMID 26272509, 27188386].